Signalling family: Signaling by Opioid
Organism: Homo sapiens
Source: CellPhoneDB v5

Ligand -> receptor pairs (+ joins subunits):
1. PENK -> OPRM1 (ligand-receptor)
2. PENK -> OPRD1 (ligand-receptor)
3. PENK -> OPRK1 (ligand-receptor)
4. PDYN -> OPRM1 (ligand-receptor)
5. PDYN -> OPRD1 (ligand-receptor)
6. PDYN -> OPRK1 (ligand-receptor)
7. PNOC -> OPRL1 (ligand-receptor)

Ligand-side genes: PDYN (Proenkephalin-B); PENK (Proenkephalin-A); PNOC (Prepronociceptin)
Receptor genes: OPRD1 (Delta-type opioid receptor); OPRK1 (Kappa-type opioid receptor); OPRL1 (Nociceptin receptor); OPRM1 (Mu-type opioid receptor)